EC 3.4.11.14: cytosol alanyl aminopeptidase (BRENDA) (part 2 of 2)
Reaction: release of an N-terminal amino acid, preferentially alanine, from a wide range of peptides, amides and arylamides

Menzies, F.M.; Hourez, R.; Imarisio, S.; Raspe, M.; Sadiq, O.; Chandraratna, D.; OKane, C.; Rock, K.L.; Reits, E.; Goldberg, A.L.; Rubinsztein, D.C. Puromycin-sensitive aminopeptidase protects against aggregation-prone proteins via autophagy (2010), Hum. Mol. Genet., 19, 4573-4586.
Organisms: Homo sapiens
Substrates and products: Ala-4-methyl-coumaryl-7-amide + H2O -> Ala + 7-amino-4-methylcoumarin
Inhibitors (-): bestatin; PAQ-22; puromycin; puromycin aminonucleoside
IC50: 0.00007 mM for bestatin (pH not specified in the publication, temperature not specified in the publication); 0.00008 mM for PAQ-22 (non-competitive, pH not specified in the publication, temperature not specified in the publication); 0.0006 mM for puromycin (pH not specified in the publication, temperature not specified in the publication); 0.0025 mM for puromycin aminonucleoside (pH not specified in the publication, temperature not specified in the publication)
Function: malfunction (decrease in activity increases the aggregation and toxicity of expanded huntingtin exon 1, overexpression reduces aggregates and toxicity of mutant huntingtin exon 1); physiological function (suppresses accumulation of mutant huntingtin aggregates and toxicity in vivo, decreases aggregate number in cellular models of neurodegenerative diseases, enhances macroautophagy)
Localisation: cytosol
Cloning: GFP fusion protein expressed in muscles of adult CD1 male mice and Drosophila
Names used: puromycin-sensitive aminopeptidase

Kudo, L.C.; Parfenova, L.; Ren, G.; Vi, N.; Hui, M.; Ma, Z.; Lau, K.; Gray, M.; Bardag-Gorce, F.; Wiedau-Pazos, M.; Hui, K.S.; Karsten, S.L. Puromycin-sensitive aminopeptidase (PSA/NPEPPS) impedes development of neuropathology in hPSA/TAU(P301L) double-transgenic mice (2011), Hum. Mol. Genet., 20, 1820-1833.
Organisms: Homo sapiens
Substrates and products: Leu-(beta-naphthylamine) + H2O -> Leu + naphthylamine; Leu-4-methyl-coumaryl-7-amide + H2O -> Leu + 7-amino-4-methylcoumarin
Function: physiological function (elevation of activity in vivo effectively blocks accumulation of soluble hyperphosphorylated TAU protein and slows down the progression of neurodegeneration in the mammalian system)
Cloning: expressed in Mus musculus
Purification: ion exchange chromatography
Names used: PSA/NPEPPS; puromycin-sensitive aminopeptidase

Ren, G.; Ma, Z.; Hui, M.; Kudo, L.C.; Hui, K.S.; Karsten, S.L. Cu, Zn-superoxide dismutase 1 (SOD1) is a novel target of Puromycin-sensitive aminopeptidase (PSA/NPEPPS): PSA/NPEPPS is a possible modifier of amyotrophic lateral sclerosis (2011), Mol. Neurodegener., 6, 29.
Organisms: Homo sapiens
Function: physiological function (regulates directly Cu,Zn-superoxide dismutase 1 (SOD1) protein abundance and clearance via proteolysis)
Cloning: overexpressed in SH-SY5Y cell
Names used: puromycin-sensitive aminopeptidasePSA/NPEPPS

Kruppa, A.J.; Ott, S.; Chandraratna, D.S.; Irving, J.A.; Page, R.M.; Speretta, E.; Seto, T.; Camargo, L.M.; Marciniak, S.J.; Lomas, D.A.; Crowther, D.C. Suppression of Abeta toxicity by puromycin-sensitive aminopeptidase is independent of its proteolytic activity (2013), Biochim. Biophys. Acta, 1832, 2115-2126.
Organisms: Drosophila melanogaster
Localisation: cytoplasm
Application: medicine (coexpression of Drosophila puromycin-sensitive aminopeptidase and beta-amyloid in the flies' brains improves their lifespan, protects against locomotor deficits, and reduces brain beta-amyloid levels by clearing the beta-amyloid plaque-like deposits. Puromycin-sensitive aminopeptidase localizes to the cytoplasm. Therefore, puromycin-sensitive aminopeptidase and beta-amyloid are unlikely to be in the same cellular compartment. Beta-amyloid is not a proteolytic substrate for puromycin-sensitive aminopeptidase in vitro. The enzymatic activity of puromycin-sensitive aminopeptidase is not required for rescuing beta-amyloid toxicity in neuronal SH-SY5Y cells)

Huber, R.J.; Catalano, A.; ODay, D.H. Cyclin-dependent kinase 5 is a calmodulin-binding protein that associates with puromycin-sensitive aminopeptidase in the nucleus of Dictyostelium (2013), Biochim. Biophys. Acta, 1833, 11-20.
Organisms: Dictyostelium discoideum
Function: physiological function (cyclin-dependent kinase 5, puromycin-sensitive aminopeptidase A, and calmodulin are all present in isolated nuclei and cyclin-dependent kinase 5 and puromycin-sensitive aminopeptidase co-immunoprecipitate with nuclear calmodulin)
Localisation: nucleus

ODay, D.; Catalano, A.; Poloz, Y. A tale of three proteins: The nucleolar calmodulin-binding protein nucleomorphin and its binding partners calcium-binding protein 4A and puromycin-sensitive aminopeptidase (2012), Calcium Signal., 2012, 119-130.
Organisms: Dictyostelium discoideum
Function: physiological function (enzyme binds to calmodulin-binding protein nucleomorphin. Bindung does not require calcium)
Localisation: nucleus
Names used: nucleomorphin; puromycin-sensitive aminopeptidase